Cytarabine
Mus musculus, Comparative Toxicogenomics Database, MeSH D003561

Cytarabine results in increased expression of mRNA:
- Hif1a, Pparg, Tfap2a (PMID 23264188)
- Bscl2, Srxn1 (PMID 22003191)
- Btg2 (PMID 21382384)

Cytarabine results in increased activity of protein:
- Tyms (PMID 15816533)

Interactions in context:
- [bisphenol A diglycidyl ether co-treated with Cytarabine] results in decreased expression of ADIPOQ mRNA (PMID 23264188)
- BBC3 protein affects the susceptibility to Cytarabine (PMID 20477944)
- EDN1 mutant form affects the reaction [VEGFC protein results in decreased susceptibility to Cytarabine] (PMID 24184161)
- [bisphenol A diglycidyl ether co-treated with Cytarabine] results in decreased expression of NRP1 mRNA (PMID 23264188)
- bisphenol A diglycidyl ether inhibits the reaction [Cytarabine results in increased expression of PPARG mRNA] (PMID 23264188)
- PTGS2 mutant form affects the reaction [VEGFC protein results in decreased susceptibility to Cytarabine] (PMID 24184161)
- bisphenol A diglycidyl ether inhibits the reaction [Cytarabine results in increased expression of TFAP2A mRNA] (PMID 23264188)
- TRP53 protein affects the susceptibility to Cytarabine (PMID 20477944)
- VEGFC protein results in decreased susceptibility to Cytarabine (PMID 24184161)

Effects on cell and tissue processes:
- Cycloheximide inhibits the reaction [Cytarabine results in increased apoptotic DNA fragmentation], in Thymocytes, Cells, Cultured (PMID 7686540)
- Cytarabine results in increased apoptotic DNA fragmentation, in Tumor Cells, Cultured (PMID 15816533)
- Cytarabine results in increased apoptotic DNA fragmentation, in Thymocytes, Cells, Cultured (PMID 1282508, 7686540)
- Dactinomycin inhibits the reaction [Cytarabine results in increased apoptotic DNA fragmentation], in Thymocytes, Cells, Cultured (PMID 7686540)
- Deoxycytidine inhibits the reaction [Cytarabine results in increased apoptotic DNA fragmentation], in Thymocytes, Cells, Cultured (PMID 1282508, 7686540)
- BAX gene mutant form inhibits the reaction [Cytarabine results in increased apoptotic process], in Neurons (PMID 11150333)
- Cycloheximide inhibits the reaction [Cytarabine results in increased apoptotic process], in Thymocytes, Cells, Cultured (PMID 1282508)
- Cycloheximide promotes the reaction [Cytarabine results in increased apoptotic process], in Thymocytes, Cells, Cultured (PMID 7686540)
- Cytarabine results in increased apoptotic process, in Tumor Cells, Cultured (PMID 15816533)
- Cytarabine results in increased apoptotic process, in Cerebrum, Neurons (PMID 16638609)
- Cytarabine results in increased apoptotic process, in Telencephalon, Neurons (PMID 11150333)
- Cytarabine results in increased apoptotic process, in Thymocytes, Cells, Cultured (PMID 1282508, 7686540)
- Dactinomycin inhibits the reaction [Cytarabine results in increased apoptotic process], in Thymocytes, Cells, Cultured (PMID 1282508)
- Dactinomycin promotes the reaction [Cytarabine results in increased apoptotic process], in Thymocytes, Cells, Cultured (PMID 7686540)
- TRP53 gene mutant form inhibits the reaction [Cytarabine results in increased apoptotic process], in Neurons (PMID 11150333)
- TRP53 protein results in increased susceptibility to [Cytarabine results in increased apoptotic process], in Cells, Cultured, Neurons (PMID 9880587)
- Cytarabine affects cell cycle, in Tumor Cells, Cultured (PMID 15816533)
- Cytarabine results in increased cell population proliferation, in Tumor Cells, Cultured (PMID 15816533)
- Cytarabine results in decreased lymphoid progenitor cell differentiation, in Lymphoid Progenitor Cells (PMID 39331569)
- BBC3 protein affects the reaction [Cytarabine affects positive regulation of apoptotic process], in Brain, Neurons, Cells, Cultured (PMID 20477944)
- Cytarabine affects positive regulation of apoptotic process, in Brain, Neurons, Cells, Cultured (PMID 20477944)
- TRP53 protein affects the reaction [Cytarabine affects positive regulation of apoptotic process], in Brain, Neurons, Cells, Cultured (PMID 20477944)
